C16orf54
Organism: Homo sapiens
Identifier: Q6UWD8
Protein name: Transmembrane protein C16orf54

Regulation collected from pathway and interaction resources:
1. RUNX1 (Runt-related transcription factor 1) induces transcription of C16orf54 [Pavlidis2021; PMID 21498670]

Intercellular roles and location: intracellular, transmembrane, transmembrane predicted